(Rib-ol)-P-Glc-AATGal-PP-undecaprenol (cpd35563) in ModelSEED biochemistry

formula C74H125N2O22P3, charge -2, mass 1487.723; SMILES CC(=O)N[C@H]1[C@H](OP(=O)([O-])OP(=O)([O-])OC/C=C(/C)CC/C=C(/C)CC/C=C(/C)CC/C=C(/C)CC/C=C(/C)CC/C=C(/C)CC/C=C(/C)CC/C=C(/C)CC/C=C(\C)CC/C=C(\C)CCC=C(C)C)O[C@H](C)[C@H]([NH3+])[C@@H]1O[C@@H]1O[C@H](COP(=O)([O-])OC[C@@H](O)[C@@H](O)[C@@H](O)CO)[C@@H](O)[C@H](O)[C@H]1O; InChIKey PLTGFWPQYWNYSK-GZZCEPAZSA-L

Synonyms: 6-O-(phosphoribitol)-beta-D-glucosyl-(1->3)-2-acetamido-4-amino-2,4,6-trideoxy-beta-D-galactosyl-diphospho-ditrans,octacis-undecaprenol

MetaCyc CPD-19323

Formed in:
- CDP-ribitol + Glc-AATGal-PP-undecaprenol <=> CMP + H+ + (Rib-ol)-P-Glc-AATGal-PP-undecaprenol (rxn43813)
Consumed in:
- UDP-GalNAc + (Rib-ol)-P-Glc-AATGal-PP-undecaprenol <=> UDP + H+ + GalNAc-(Rib-ol)-P-Glc-AATGal-PP-undecaprenol (rxn42190)